Noradrenaline signalling
Organism: Mus musculus
Source: CellChatDB v2

Ligand -> receptor pairs (+ joins subunits):
- Dbh+Slc18a1 -> Adra1a (non-protein signaling)
- Dbh+Slc18a2 -> Adra1a (non-protein signaling)
- Dbh+Slc6a2 -> Adra1a (non-protein signaling)
- Dbh+Slc18a1 -> Adra1b (non-protein signaling)
- Dbh+Slc18a2 -> Adra1b (non-protein signaling)
- Dbh+Slc6a2 -> Adra1b (non-protein signaling)
- Dbh+Slc18a1 -> Adra1d (non-protein signaling)
- Dbh+Slc18a2 -> Adra1d (non-protein signaling)
- Dbh+Slc6a2 -> Adra1d (non-protein signaling)
- Dbh+Slc18a1 -> Adra2a (non-protein signaling)
- Dbh+Slc18a2 -> Adra2a (non-protein signaling)
- Dbh+Slc6a2 -> Adra2a (non-protein signaling)
- Dbh+Slc18a1 -> Adra2b (non-protein signaling)
- Dbh+Slc18a2 -> Adra2b (non-protein signaling)
- Dbh+Slc6a2 -> Adra2b (non-protein signaling)
- Dbh+Slc18a1 -> Adra2c (non-protein signaling)
- Dbh+Slc18a2 -> Adra2c (non-protein signaling)
- Dbh+Slc6a2 -> Adra2c (non-protein signaling)
- Dbh+Slc18a1 -> Adrb1 (non-protein signaling)
- Dbh+Slc18a2 -> Adrb1 (non-protein signaling)
- Dbh+Slc6a2 -> Adrb1 (non-protein signaling)
- Dbh+Slc18a1 -> Adrb2 (non-protein signaling)
- Dbh+Slc18a2 -> Adrb2 (non-protein signaling)
- Dbh+Slc6a2 -> Adrb2 (non-protein signaling)
- Dbh+Slc18a1 -> Adrb3 (non-protein signaling)
- Dbh+Slc18a2 -> Adrb3 (non-protein signaling)
- Dbh+Slc6a2 -> Adrb3 (non-protein signaling)

Ligand-side genes: Dbh (Dopamine beta-hydroxylase); Slc18a1 (Chromaffin granule amine transporter); Slc18a2 (Synaptic vesicular amine transporter); Slc6a2 (Sodium-dependent noradrenaline transporter)
Receptor genes: Adra1a (Alpha-1A adrenergic receptor); Adra1b (Alpha-1B adrenergic receptor); Adra1d (Alpha-1D adrenergic receptor); Adra2a (Alpha-2A adrenergic receptor); Adra2b (Alpha-2B adrenergic receptor); Adra2c (Alpha-2C adrenergic receptor); Adrb1 (Beta-1 adrenergic receptor); Adrb2 (Beta-2 adrenergic receptor); Adrb3 (Beta-3 adrenergic receptor)